# WDR18
Organism: Homo sapiens

Complexes listed under this subunit:
- PELP1 x2, WDR18 x2 [PDB; PDB:9duo, PDB:7uwf]
- Rix1p complex: WDR18, TEX10 [Compleat; PMID 15260980]
- Rix1 complex: NOL9, PELP1, WDR18, SENP3, TEX10 [SIGNOR]
- 5FMC (Friends of Methylated Chtop) complex: PELP1, WDR18, SENP3, TEX10, LAS1L [CORUM; PMID 22872859]
- PELP1-TEX10-WDR18 complex: PELP1 x2, WDR18 x2, TEX10 x2 [CORUM, PDB, hu.MAP2; PMID 21326211; PDB:9dum]
- LAS1L-PELP1-TEX10-WDR18-NOL9-SENP3  complex: NOL9, PELP1, WDR18, SENP3, TEX10, LAS1L [CORUM, hu.MAP, hu.MAP2; PMID 22190735]
- Rixosome RNA degradation complex: NOL9, PELP1, WDR18, SENP3, MDN1, TEX10, LAS1L [ComplexPortal; PMID 35355014, 36351913, 14755292, 22872859; PDB:7UWF]